References for The Outer Membrane Beta Barrel L32 Protein (OmpL32) Family (TC 1.B.74)
============================================================

Eshghi, A., M. Pinne, D.A. Haake, R.L. Zuerner, A. Frank, and C.E. Cameron. (2012). Methylation and in vivo expression of the surface-exposed Leptospira interrogans outer-membrane protein OmpL32. Microbiology 158: 622-635.